NIF3L1: pathway-derived functional interactions
Reactome functional interaction network. Organism: Homo sapiens.

- NIF3L1 is acted on by [expression control] GABPA.